TAGLN2: pathway-derived functional interactions
Reactome functional interaction network. Organism: Homo sapiens.

- TAGLN2 is acted on by [expression control] TFAP2C.